GARS1
Type: protein
Organism: Homo sapiens
Identifier: P41250
Protein name: Glycine--tRNA ligase

Targets:
- GARS1 up-regulates the quantity of AMP (small molecule) by chemical modification. PMID 24898252
- GARS1 up-regulates the quantity of Gly-tRNA(Gly) (small molecule) by chemical modification. PMID 24898252
- GARS1 up-regulates the quantity of alpha-aminoacyl-tRNA (small molecule) by chemical modification. PMID 14660560
- GARS1 up-regulates the quantity of diphosphate(3-) (small molecule) by chemical modification. PMID 24898252
- GARS1 down-regulates the quantity of ATP(4-) (small molecule) by chemical modification. PMID 24898252
- GARS1 down-regulates the quantity of glycine (small molecule) by chemical modification. PMID 24898252
- GARS1 down-regulates the quantity of tRNA(Gly) (small molecule) by chemical modification. PMID 24898252